MNXR161881: Phospholipid: diacylglycerol acyltransferase (16:0/20:4(5Z,8Z,11Z,14Z)/16:0)

Reaction: 1,2-Diacyl-sn-glycerol(16:0/20:4(5Z,8Z,11Z,14Z)) + Phosphatidylethanolamine(22:6(4Z,7Z,10Z,13Z,16Z,19Z)/16:0) = 1-22:6(4Z,7Z,10Z,13Z,16Z,19Z)-2-lysophosphatidylethanolamine + Triacylglycerol (16:0/20:4(5Z,8Z,11Z,14Z)/16:0)
Not balanced or not checked.
Compounds:
- 1,2-Diacyl-sn-glycerol(16:0/20:4(5Z,8Z,11Z,14Z)) (MNXM1091516; biggM:12dgr160204n6)
- Phosphatidylethanolamine(22:6(4Z,7Z,10Z,13Z,16Z,19Z)/16:0) (MNXM1093912; biggM:pe226n3160)
- 1-22:6(4Z,7Z,10Z,13Z,16Z,19Z)-2-lysophosphatidylethanolamine (MNXM1091658; biggM:1agpe226)
- Triacylglycerol (16:0/20:4(5Z,8Z,11Z,14Z)/16:0) (MNXM1094179; biggM:tag160204n6160)

The same reaction in each source database:
- BiGG PLDAGAT_PALM_ARA_PALM_PE_15_c (Phospholipid: diacylglycerol acyltransferase (16:0/20:4(5Z,8Z,11Z,14Z)/16:0)): 1-22:6(4Z,7Z,10Z,13Z,16Z,19Z)-2-lysophosphatidylethanolamine + Triacylglycerol (16:0/20:4(5Z,8Z,11Z,14Z)/16:0) = 1,2-Diacyl-sn-glycerol(16:0/20:4(5Z,8Z,11Z,14Z)) + Phosphatidylethanolamine(22:6(4Z,7Z,10Z,13Z,16Z,19Z)/16:0)
